2-NO-4,6-dinitrotoluene (cpd22685) in ModelSEED biochemistry

formula C7H5N3O5, charge 0, mass 211.0; SMILES Cc1c(N=O)cc([N+](=O)[O-])cc1[N+](=O)[O-]; InChIKey CVKROUKPCDJVNY-UHFFFAOYSA-N

Synonyms: 2-methyl-1,5-dinitro-3-nitrosobenzene; 2-nitroso-4,6-dinitrotoluene

MetaCyc CPD-10451

Formed in:
- 2 H+ + Trinitrotoluene => H2O + 2-NO-4,6-dinitrotoluene (rxn25800)
- 2-Hydroxylamino-4,6-dinitrotoluene + Acceptor <=> 2-NO-4,6-dinitrotoluene + Donor-H2 (rxn43749)
- Trinitrotoluene + Donor-H2 <=> H2O + Acceptor + 2-NO-4,6-dinitrotoluene (rxn47119)
Consumed in:
- 2 H+ + 2-NO-4,6-dinitrotoluene <=> 2-Hydroxylamino-4,6-dinitrotoluene (rxn25801)